ARSB: pathway-derived functional interactions
Reactome functional interaction network. Organism: Homo sapiens.

ARSB is acted on by [expression control] TFAP2A.
ARSB is functionally linked, without direction, to [catalysis, inhibition] SUMF1.
ARSB is inhibited by (-) [inhibition] SUMF2.